MNXR119269: reaction in the MetaNetX namespace

Reaction: 2-(all-trans-nonaprenyl)benzene-1,4-diol (MNXM147714) + NADP(+) (MNXM5) + H2O (WATER) = H(+) (MNXM1) + 2-all-trans-nonaprenylphenol (MNXM6743) + O2 (MNXM735438) + NADPH (MNXM738702)
Mass and charge balanced.
EC numbers: 1.14.13

The same reaction in each source database:
- MetaCyc RXN-15308: 2-nonaprenylphenol + dioxygen + NADPH + H+ => 2-(all-trans-nonaprenyl)benzene-1,4-diol + H2O + NADP+
- ModelSEED rxn40906: NADPH + O2 + H+ + 2-nonaprenylphenol = H2O + NADP + 2-(all-trans-nonaprenyl)benzene-1,4-diol
